3,3',5-triiodothyroacetic acid
organism not stated, Comparative Toxicogenomics Database, MeSH C010642

Interactions in context:
- 3,3',5-triiodothyroacetic acid binds to and affects the activity of AR protein (PMID 21846139)
